The Pore-forming Pleuronic Block Polymer (PPBP) Family (TC 1.D.68)
============================================================

Transporter Classification Database family. Class 1: Channels/Pores; subclass 1.D: Non-Ribosomally Synthesized Channels.

Polymer nanomaterials are vehicles used for diagnostic and therapeutic agents, and research in nanomedicine has revolutionized the drug delivery field. A common approach for building a drug delivery system is to incorporate the drug within a nanocarrier that results in increased solubility, metabolic stability, and improved circulation time. Nanoparticles can circumvent clearance and defense mechanisms. Pluronic block copolymers cause various functional alterations in cells. The key attribute for the biological activity of Pluronics is their ability to incorporate into membranes followed by subsequent translocation into the cells, affecting various cellular functions, such as mitochondrial respiration, ATP synthesis, activity of drug efflux transporters, and gene expression. As a result, Pluronics cause drastic sensitization of MDR tumors to various anticancer agents, enhance drug transport across the blood brain and intestinal barriers, and cause transcriptional activation of gene expression (Batrakova and Kabanov 2008). Pluronics L64 interacts with a dioleylphosphatidylcholine (DOPC) lipid bilayers. The initial configuration of the polymer with respect to the bilayer determines its final conformation within the bilayer. When the polymer is initially placed at the lipid/water interface, partial insertion of the polymer in a U-shaped conformation is observed, but when the polymer is centered at the bilayer, it stabilizes to a transmembrane state, facilitating water transport across the bilayer (Ileri Ercan et al. 2016). Then, membrane thickness decreases while its fluidity increases. When the polymer concentration inside the bilayer is high, pore formation is initiated. The hydrophilic/lipophilic balance of the polymer plays a critical role in the interaction mechanisms as well as in the dynamics within the bilayer.